PTCHD3P1 (Homo sapiens): relations recorded in Comparative Toxicogenomics Database

PTCHD3P1 is affected by cyclosporin A [PMID 27989131]; paracetamol [PMID 29067470].